Curated chemical-gene interactions, Comparative Toxicogenomics Database
Organism: Mus musculus

The compound analog results in decreased activity of protein:
- Slc37a4 (PMID 19074414)

Interactions in context:
- [the compound analog results in decreased activity of SLC37A4 protein] which results in decreased phosphorylation of AKT1 protein (PMID 19074414)

Compound: mumbaistatin (MeSH C430985)
